This study
TRIM21‐Mediated K11‐Linked Ubiquitination of ID1 Suppresses Tumorigenesis and Promotes Cuproptosis in Esophageal Squamous Cell Carcinoma. Lei Li, et al. Adv Sci (Weinh). 2025 Sep;12(35). PMC12462935, F7

Schematic diagram of this study. The proposed model illustrates how Sorafenib enhances TRIM21 transcription, a key mechanism in suppressing tumorigenesis and promoting cuproptosis in ESCC. TRIM21 facilitates the ubiquitination of ID1, disrupting its interaction with TCF12. This disruption frees TCF12, enabling it to activate SLC31A1 transcription, which increases copper ion uptake into the cell. This pathway highlights the pivotal role of TRIM21 in linking Sorafenib treatment to enhanced copper‐dependent cell death. The figure was created with BioRender.com.Schematic diagram of this study. The proposed model illustrates how Sorafenib enhances TRIM21 transcription, a key mechanism in suppressing tumorigenesis and promoting cuproptosis in ESCC. TRIM21 facilitates the ubiquitination of ID1, disrupting its interaction with TCF12. This disruption frees TCF12, enabling it to activate SLC31A1 transcription, which increases copper ion uptake into the cell. This pathway highlights the pivotal role of TRIM21 in linking Sorafenib treatment to enhanced copper‐dependent cell death. The figure was created with BioRender.com

Automatic matches of the figure's words to Homo sapiens gene names (unchecked): ID1, TCF12, TRIM21, DLAT, SLC31A1
